sodium arsenite (part 55 of 66)
Homo sapiens, Comparative Toxicogenomics Database, MeSH C017947

- [[sodium arsenite results in increased DNA modification] which results in decreased hydroxylation of 5-Methylcytosine] which results in decreased metabolism of PTPN1 promoter, in Bronchi, Epithelial Cells, Cell Line, Transformed (PMID 29175454)
- [[sodium arsenite results in increased DNA modification] which results in decreased hydroxylation of 5-Methylcytosine] which results in decreased metabolism of PTPRJ gene, in Bronchi, Epithelial Cells, Cell Line, Transformed (PMID 29175454)
- [[sodium arsenite results in increased DNA modification] which results in decreased hydroxylation of 5-Methylcytosine] which results in decreased metabolism of RAP1A gene, in Bronchi, Epithelial Cells, Cell Line, Transformed (PMID 29175454)
- [[sodium arsenite results in increased DNA modification] which results in decreased hydroxylation of 5-Methylcytosine] which results in decreased metabolism of ROCK2 gene, in Bronchi, Epithelial Cells, Cell Line, Transformed (PMID 29175454)
- [[sodium arsenite results in increased DNA modification] which results in decreased hydroxylation of 5-Methylcytosine] which results in decreased metabolism of TCF7L2 gene, in Bronchi, Epithelial Cells, Cell Line, Transformed (PMID 29175454)
- [[sodium arsenite results in increased DNA modification] which results in decreased hydroxylation of 5-Methylcytosine] which results in decreased metabolism of TUBB promoter, in Bronchi, Epithelial Cells, Cell Line, Transformed (PMID 29175454)
- [[sodium arsenite results in increased DNA modification] which results in decreased hydroxylation of 5-Methylcytosine] which results in increased positive regulation of DNA methylation-dependent heterochromatin formation, in Bronchi, Epithelial Cells, Cell Line, Transformed (PMID 29175454)
- [sodium arsenite results in increased DNA modification] which results in increased hydroxylation of 5-Methylcytosine, in Bronchi, Epithelial Cells, Cell Line, Transformed (PMID 29175454)
- [[sodium arsenite results in increased DNA modification] which results in increased hydroxylation of 5-Methylcytosine] which results in increased abundance of 5-hydroxymethylcytosine, in Bronchi, Epithelial Cells, Cell Line, Transformed (PMID 29175454)
- [[sodium arsenite results in increased DNA modification] which results in increased hydroxylation of 5-Methylcytosine] which results in increased expression of BAG2 mRNA, in Bronchi, Epithelial Cells, Cell Line, Transformed (PMID 29175454)
- [[sodium arsenite results in increased DNA modification] which results in increased hydroxylation of 5-Methylcytosine] which results in increased expression of FGF4 mRNA, in Bronchi, Epithelial Cells, Cell Line, Transformed (PMID 29175454)
- [[sodium arsenite results in increased DNA modification] which results in increased hydroxylation of 5-Methylcytosine] which results in increased expression of FOXC2 mRNA, in Bronchi, Epithelial Cells, Cell Line, Transformed (PMID 29175454)
- [[sodium arsenite results in increased DNA modification] which results in increased hydroxylation of 5-Methylcytosine] which results in increased expression of MMP2 mRNA, in Bronchi, Epithelial Cells, Cell Line, Transformed (PMID 29175454)
- [[sodium arsenite results in increased DNA modification] which results in increased hydroxylation of 5-Methylcytosine] which results in increased expression of PTPN5 mRNA, in Bronchi, Epithelial Cells, Cell Line, Transformed (PMID 29175454)
- [[sodium arsenite results in increased DNA modification] which results in increased hydroxylation of 5-Methylcytosine] which results in increased expression of SNAI1 mRNA, in Bronchi, Epithelial Cells, Cell Line, Transformed (PMID 29175454)
- [[sodium arsenite results in increased DNA modification] which results in increased hydroxylation of 5-Methylcytosine] which results in increased expression of SOX10 mRNA, in Bronchi, Epithelial Cells, Cell Line, Transformed (PMID 29175454)
- [[sodium arsenite results in increased DNA modification] which results in increased hydroxylation of 5-Methylcytosine] which results in increased expression of TET3 mRNA, in Bronchi, Epithelial Cells, Cell Line, Transformed (PMID 29175454)
- [[sodium arsenite results in increased DNA modification] which results in increased hydroxylation of 5-Methylcytosine] which results in increased expression of UBB mRNA, in Bronchi, Epithelial Cells, Cell Line, Transformed (PMID 29175454)
- [[sodium arsenite results in increased DNA modification] which results in increased hydroxylation of 5-Methylcytosine] which results in increased metabolism of ADCY6 gene, in Bronchi, Epithelial Cells, Cell Line, Transformed (PMID 29175454)
- [[sodium arsenite results in increased DNA modification] which results in increased hydroxylation of 5-Methylcytosine] which results in increased metabolism of AKT1 gene, in Bronchi, Epithelial Cells, Cell Line, Transformed (PMID 29175454)
- [[sodium arsenite results in increased DNA modification] which results in increased hydroxylation of 5-Methylcytosine] which results in increased metabolism of AS3MT gene, in Bronchi, Epithelial Cells, Cell Line, Transformed (PMID 29175454)
- [[sodium arsenite results in increased DNA modification] which results in increased hydroxylation of 5-Methylcytosine] which results in increased metabolism of BAG2 promoter, in Bronchi, Epithelial Cells, Cell Line, Transformed (PMID 29175454)
- [[sodium arsenite results in increased DNA modification] which results in increased hydroxylation of 5-Methylcytosine] which results in increased metabolism of BRAF gene, in Bronchi, Epithelial Cells, Cell Line, Transformed (PMID 29175454)
- [[sodium arsenite results in increased DNA modification] which results in increased hydroxylation of 5-Methylcytosine] which results in increased metabolism of CA10 gene, in Bronchi, Epithelial Cells, Cell Line, Transformed (PMID 29175454)
- [[sodium arsenite results in increased DNA modification] which results in increased hydroxylation of 5-Methylcytosine] which results in increased metabolism of CLDN14 promoter, in Bronchi, Epithelial Cells, Cell Line, Transformed (PMID 29175454)
- [[sodium arsenite results in increased DNA modification] which results in increased hydroxylation of 5-Methylcytosine] which results in increased metabolism of CLDN1 gene, in Bronchi, Epithelial Cells, Cell Line, Transformed (PMID 29175454)
- [[sodium arsenite results in increased DNA modification] which results in increased hydroxylation of 5-Methylcytosine] which results in increased metabolism of CTNNB1 gene, in Bronchi, Epithelial Cells, Cell Line, Transformed (PMID 29175454)
- [[sodium arsenite results in increased DNA modification] which results in increased hydroxylation of 5-Methylcytosine] which results in increased metabolism of CTTN gene, in Bronchi, Epithelial Cells, Cell Line, Transformed (PMID 29175454)
- [[sodium arsenite results in increased DNA modification] which results in increased hydroxylation of 5-Methylcytosine] which results in increased metabolism of DNMT1 gene, in Bronchi, Epithelial Cells, Cell Line, Transformed (PMID 29175454)
- [[sodium arsenite results in increased DNA modification] which results in increased hydroxylation of 5-Methylcytosine] which results in increased metabolism of DNMT3A gene, in Bronchi, Epithelial Cells, Cell Line, Transformed (PMID 29175454)
- [[sodium arsenite results in increased DNA modification] which results in increased hydroxylation of 5-Methylcytosine] which results in increased metabolism of DNMT3B gene, in Bronchi, Epithelial Cells, Cell Line, Transformed (PMID 29175454)
- [[sodium arsenite results in increased DNA modification] which results in increased hydroxylation of 5-Methylcytosine] which results in increased metabolism of DSCAM gene, in Bronchi, Epithelial Cells, Cell Line, Transformed (PMID 29175454)
- [[sodium arsenite results in increased DNA modification] which results in increased hydroxylation of 5-Methylcytosine] which results in increased metabolism of ERBB2 gene, in Bronchi, Epithelial Cells, Cell Line, Transformed (PMID 29175454)
- [[sodium arsenite results in increased DNA modification] which results in increased hydroxylation of 5-Methylcytosine] which results in increased metabolism of FGF4 promoter, in Bronchi, Epithelial Cells, Cell Line, Transformed (PMID 29175454)
- [[sodium arsenite results in increased DNA modification] which results in increased hydroxylation of 5-Methylcytosine] which results in increased metabolism of FN1 gene, in Bronchi, Epithelial Cells, Cell Line, Transformed (PMID 29175454)
- [[sodium arsenite results in increased DNA modification] which results in increased hydroxylation of 5-Methylcytosine] which results in increased metabolism of FOXC2 promoter, in Bronchi, Epithelial Cells, Cell Line, Transformed (PMID 29175454)
- [[sodium arsenite results in increased DNA modification] which results in increased hydroxylation of 5-Methylcytosine] which results in increased metabolism of GDF6 gene, in Bronchi, Epithelial Cells, Cell Line, Transformed (PMID 29175454)
- [[sodium arsenite results in increased DNA modification] which results in increased hydroxylation of 5-Methylcytosine] which results in increased metabolism of GNAI2 gene, in Bronchi, Epithelial Cells, Cell Line, Transformed (PMID 29175454)
- [[sodium arsenite results in increased DNA modification] which results in increased hydroxylation of 5-Methylcytosine] which results in increased metabolism of GNAS promoter, in Bronchi, Epithelial Cells, Cell Line, Transformed (PMID 29175454)
- [[sodium arsenite results in increased DNA modification] which results in increased hydroxylation of 5-Methylcytosine] which results in increased metabolism of GPR160 gene, in Bronchi, Epithelial Cells, Cell Line, Transformed (PMID 29175454)
- [[sodium arsenite results in increased DNA modification] which results in increased hydroxylation of 5-Methylcytosine] which results in increased metabolism of GPRIN1 gene, in Bronchi, Epithelial Cells, Cell Line, Transformed (PMID 29175454)
- [[sodium arsenite results in increased DNA modification] which results in increased hydroxylation of 5-Methylcytosine] which results in increased metabolism of IGSF9B gene, in Bronchi, Epithelial Cells, Cell Line, Transformed (PMID 29175454)
- [[sodium arsenite results in increased DNA modification] which results in increased hydroxylation of 5-Methylcytosine] which results in increased metabolism of INSR gene, in Bronchi, Epithelial Cells, Cell Line, Transformed (PMID 29175454)
- [[sodium arsenite results in increased DNA modification] which results in increased hydroxylation of 5-Methylcytosine] which results in increased metabolism of ITGA1 gene, in Bronchi, Epithelial Cells, Cell Line, Transformed (PMID 29175454)
- [[sodium arsenite results in increased DNA modification] which results in increased hydroxylation of 5-Methylcytosine] which results in increased metabolism of ITGA7 gene, in Bronchi, Epithelial Cells, Cell Line, Transformed (PMID 29175454)
- [[sodium arsenite results in increased DNA modification] which results in increased hydroxylation of 5-Methylcytosine] which results in increased metabolism of ITGB4 gene, in Bronchi, Epithelial Cells, Cell Line, Transformed (PMID 29175454)
- [[sodium arsenite results in increased DNA modification] which results in increased hydroxylation of 5-Methylcytosine] which results in increased metabolism of ITGB8 gene, in Bronchi, Epithelial Cells, Cell Line, Transformed (PMID 29175454)
- [[sodium arsenite results in increased DNA modification] which results in increased hydroxylation of 5-Methylcytosine] which results in increased metabolism of JAM2 gene, in Bronchi, Epithelial Cells, Cell Line, Transformed (PMID 29175454)
- [[sodium arsenite results in increased DNA modification] which results in increased hydroxylation of 5-Methylcytosine] which results in increased metabolism of LAMB1 gene, in Bronchi, Epithelial Cells, Cell Line, Transformed (PMID 29175454)
- [[sodium arsenite results in increased DNA modification] which results in increased hydroxylation of 5-Methylcytosine] which results in increased metabolism of LPAR1 gene, in Bronchi, Epithelial Cells, Cell Line, Transformed (PMID 29175454)
- [[sodium arsenite results in increased DNA modification] which results in increased hydroxylation of 5-Methylcytosine] which results in increased metabolism of MAPK3 gene, in Bronchi, Epithelial Cells, Cell Line, Transformed (PMID 29175454)
- [[sodium arsenite results in increased DNA modification] which results in increased hydroxylation of 5-Methylcytosine] which results in increased metabolism of MMP2 promoter, in Bronchi, Epithelial Cells, Cell Line, Transformed (PMID 29175454)
- [[sodium arsenite results in increased DNA modification] which results in increased hydroxylation of 5-Methylcytosine] which results in increased metabolism of MYL9 gene, in Bronchi, Epithelial Cells, Cell Line, Transformed (PMID 29175454)
- [[sodium arsenite results in increased DNA modification] which results in increased hydroxylation of 5-Methylcytosine] which results in increased metabolism of MYLK gene, in Bronchi, Epithelial Cells, Cell Line, Transformed (PMID 29175454)
- [[sodium arsenite results in increased DNA modification] which results in increased hydroxylation of 5-Methylcytosine] which results in increased metabolism of NCAM2 gene, in Bronchi, Epithelial Cells, Cell Line, Transformed (PMID 29175454)
- [[sodium arsenite results in increased DNA modification] which results in increased hydroxylation of 5-Methylcytosine] which results in increased metabolism of NRG3 gene, in Bronchi, Epithelial Cells, Cell Line, Transformed (PMID 29175454)
- [[sodium arsenite results in increased DNA modification] which results in increased hydroxylation of 5-Methylcytosine] which results in increased metabolism of OLFM1 gene, in Bronchi, Epithelial Cells, Cell Line, Transformed (PMID 29175454)
- [[sodium arsenite results in increased DNA modification] which results in increased hydroxylation of 5-Methylcytosine] which results in increased metabolism of OSBP2 gene, in Bronchi, Epithelial Cells, Cell Line, Transformed (PMID 29175454)
- [[sodium arsenite results in increased DNA modification] which results in increased hydroxylation of 5-Methylcytosine] which results in increased metabolism of PAK2 gene, in Bronchi, Epithelial Cells, Cell Line, Transformed (PMID 29175454)
- [[sodium arsenite results in increased DNA modification] which results in increased hydroxylation of 5-Methylcytosine] which results in increased metabolism of PIK3R2 gene, in Bronchi, Epithelial Cells, Cell Line, Transformed (PMID 29175454)
- [[sodium arsenite results in increased DNA modification] which results in increased hydroxylation of 5-Methylcytosine] which results in increased metabolism of PTPN5 promoter, in Bronchi, Epithelial Cells, Cell Line, Transformed (PMID 29175454)
- [[sodium arsenite results in increased DNA modification] which results in increased hydroxylation of 5-Methylcytosine] which results in increased metabolism of PTPRB gene, in Bronchi, Epithelial Cells, Cell Line, Transformed (PMID 29175454)
- [[sodium arsenite results in increased DNA modification] which results in increased hydroxylation of 5-Methylcytosine] which results in increased metabolism of PTPRM gene, in Bronchi, Epithelial Cells, Cell Line, Transformed (PMID 29175454)
- [[sodium arsenite results in increased DNA modification] which results in increased hydroxylation of 5-Methylcytosine] which results in increased metabolism of RAC2 gene, in Bronchi, Epithelial Cells, Cell Line, Transformed (PMID 29175454)
- [[sodium arsenite results in increased DNA modification] which results in increased hydroxylation of 5-Methylcytosine] which results in increased metabolism of RAPGEF1 promoter, in Bronchi, Epithelial Cells, Cell Line, Transformed (PMID 29175454)
- [[sodium arsenite results in increased DNA modification] which results in increased hydroxylation of 5-Methylcytosine] which results in increased metabolism of RHOA gene, in Bronchi, Epithelial Cells, Cell Line, Transformed (PMID 29175454)
- [[sodium arsenite results in increased DNA modification] which results in increased hydroxylation of 5-Methylcytosine] which results in increased metabolism of SEMA5B gene, in Bronchi, Epithelial Cells, Cell Line, Transformed (PMID 29175454)
- [[sodium arsenite results in increased DNA modification] which results in increased hydroxylation of 5-Methylcytosine] which results in increased metabolism of SMAD3 gene, in Bronchi, Epithelial Cells, Cell Line, Transformed (PMID 29175454)
- [[sodium arsenite results in increased DNA modification] which results in increased hydroxylation of 5-Methylcytosine] which results in increased metabolism of SNAI1 promoter, in Bronchi, Epithelial Cells, Cell Line, Transformed (PMID 29175454)
- [[sodium arsenite results in increased DNA modification] which results in increased hydroxylation of 5-Methylcytosine] which results in increased metabolism of SOS1 gene, in Bronchi, Epithelial Cells, Cell Line, Transformed (PMID 29175454)
- [[sodium arsenite results in increased DNA modification] which results in increased hydroxylation of 5-Methylcytosine] which results in increased metabolism of SOX10 promoter, in Bronchi, Epithelial Cells, Cell Line, Transformed (PMID 29175454)
- [[sodium arsenite results in increased DNA modification] which results in increased hydroxylation of 5-Methylcytosine] which results in increased metabolism of SPTAN1 gene, in Bronchi, Epithelial Cells, Cell Line, Transformed (PMID 29175454)
- [[sodium arsenite results in increased DNA modification] which results in increased hydroxylation of 5-Methylcytosine] which results in increased metabolism of TET1 gene, in Bronchi, Epithelial Cells, Cell Line, Transformed (PMID 29175454)
- [[sodium arsenite results in increased DNA modification] which results in increased hydroxylation of 5-Methylcytosine] which results in increased metabolism of TET3 promoter, in Bronchi, Epithelial Cells, Cell Line, Transformed (PMID 29175454)
- [[sodium arsenite results in increased DNA modification] which results in increased hydroxylation of 5-Methylcytosine] which results in increased metabolism of TJP1 gene, in Bronchi, Epithelial Cells, Cell Line, Transformed (PMID 29175454)
- [[sodium arsenite results in increased DNA modification] which results in increased hydroxylation of 5-Methylcytosine] which results in increased metabolism of TLN1 gene, in Bronchi, Epithelial Cells, Cell Line, Transformed (PMID 29175454)
- [[sodium arsenite results in increased DNA modification] which results in increased hydroxylation of 5-Methylcytosine] which results in increased metabolism of TWIST2 gene, in Bronchi, Epithelial Cells, Cell Line, Transformed (PMID 29175454)
- [[sodium arsenite results in increased DNA modification] which results in increased hydroxylation of 5-Methylcytosine] which results in increased metabolism of UBB promoter, in Bronchi, Epithelial Cells, Cell Line, Transformed (PMID 29175454)
- [[sodium arsenite results in increased DNA modification] which results in increased hydroxylation of 5-Methylcytosine] which results in increased negative regulation of DNA methylation-dependent heterochromatin formation, in Bronchi, Epithelial Cells, Cell Line, Transformed (PMID 29175454)
- sodium arsenite results in decreased DNA repair, in Jurkat Cells (PMID 16882524)
- sodium arsenite results in decreased DNA replication, in Keratinocytes, Cells, Cultured (PMID 36087615)
- PCNA protein inhibits the reaction [sodium arsenite results in decreased DNA synthesis involved in DNA repair], in HeLa Cells (PMID 25907674)
- sodium arsenite results in decreased DNA synthesis involved in DNA repair, in HeLa Cells (PMID 25907674)
- [sodium arsenite results in increased abundance of Arsenic] inhibits the reaction [Tetradecanoylphorbol Acetate results in increased DNA transport], in Neutrophils, Extracellular Fluid (PMID 33063558)
- sodium arsenite results in decreased dopamine biosynthetic process, in Keratinocytes, Cell Line (PMID 29207610)
- protocatechualdehyde inhibits the reaction [sodium arsenite results in decreased electron transport chain], in Erythrocytes, Cell Membrane (PMID 29732668)
- sodium arsenite results in decreased electron transport chain, in Erythrocytes, Cell Membrane (PMID 29732668)
- sodium arsenite results in increased endothelial cell-matrix adhesion, in Cell Line, Tumor, Blood Platelets (PMID 30428081)
- sodium arsenite results in increased epithelial cell migration, in Breast, Cell Line (PMID 24068038)
- 2-(4-morpholinyl)-8-phenyl-4H-1-benzopyran-4-one inhibits the reaction [[sodium arsenite results in increased abundance of Arsenic] which results in increased epithelial to mesenchymal transition], in Prostate, Cell Line, Tumor (PMID 39818140)
- [sodium arsenite results in increased abundance of Arsenic] which results in increased epithelial to mesenchymal transition, in Bronchi, Epithelial Cells, Cell Line (PMID 32645460)
- [sodium arsenite results in increased abundance of Arsenic] which results in increased epithelial to mesenchymal transition, in Urothelium, Epithelial Cells, Cell Line, Transformed (PMID 33396024)
- [sodium arsenite results in increased abundance of Arsenic] which results in increased epithelial to mesenchymal transition, in Prostate, Cell Line, Tumor (PMID 39818140)
- sodium arsenite results in increased epithelial to mesenchymal transition, in Hep G2 Cells (PMID 23052196)
- sodium arsenite results in increased epithelial to mesenchymal transition, in Bronchi, Epithelial Cells, Cell Line (PMID 35750204)
- [sodium arsenite results in increased phosphorylation of ERBB2 protein] which results in increased ERBB2 signaling pathway, in Urinary Bladder, Epithelial Cells, Cell Line (PMID 30137596)
- [sodium arsenite results in increased abundance of arsenite] which results in increased exosomal secretion, in Hepatocytes, Cell Line (PMID 31513886)
- sodium arsenite results in increased extracellular matrix assembly, in Hepatic Stellate Cells, Cell Line, Transformed, Extracellular Matrix (PMID 35850069)
- Calcitriol inhibits the reaction [sodium arsenite results in increased extracellular matrix constituent secretion], in Hepatic Stellate Cells, Cell Line, Transformed, Extracellular Matrix (PMID 37968493)
- Calcitriol inhibits the reaction [[sodium arsenite results in increased extracellular matrix constituent secretion] which results in increased secretion of Hyaluronic Acid], in Hepatic Stellate Cells, Cell Line, Transformed, Extracellular Matrix (PMID 37968493)
- sodium arsenite results in increased extracellular matrix constituent secretion, in Hepatic Stellate Cells, Cell Line, Transformed, Extracellular Matrix (PMID 37968493)
- [sodium arsenite results in increased extracellular matrix constituent secretion] which results in increased secretion of Hyaluronic Acid, in Hepatic Stellate Cells, Cell Line, Transformed, Extracellular Matrix (PMID 37968493)
- VDR protein affects the reaction [Calcitriol inhibits the reaction [[sodium arsenite results in increased extracellular matrix constituent secretion] which results in increased secretion of Hyaluronic Acid]], in Hepatic Stellate Cells, Cell Line, Transformed, Extracellular Matrix (PMID 37968493)
- HSPA5 protein affects the reaction [[sodium arsenite affects extracellular matrix organization] which results in increased secretion of Hyaluronic Acid], in Hepatic Stellate Cells, Cell Line, Transformed (PMID 33241020)
- sodium arsenite affects extracellular matrix organization, in Hepatic Stellate Cells, Cell Line, Transformed (PMID 33241020)
- [sodium arsenite affects extracellular matrix organization] which results in increased secretion of Hyaluronic Acid, in Hepatic Stellate Cells, Cell Line, Transformed (PMID 33241020)
- [sodium arsenite results in increased abundance of Arsenic] which results in decreased fat cell differentiation, in Umbilical Cord, Mesenchymal Stem Cells, Cells, Cultured (PMID 36989998)
- Lapatinib inhibits the reaction [[sodium arsenite affects mitotic cell cycle] which results in decreased G0 to G1 transition], in Urothelium, Cell Line, Transformed (PMID 32890875)
- [sodium arsenite affects mitotic cell cycle] which results in decreased G0 to G1 transition, in Urothelium, Cell Line, Transformed (PMID 32890875)
- Deoxyglucose inhibits the reaction [sodium arsenite results in increased G1/S transition of mitotic cell cycle], in Liver, Epithelial Cells, Cell Line (PMID 27287256)
- sodium arsenite results in increased G1/S transition of mitotic cell cycle, in Liver, Epithelial Cells, Cell Line (PMID 27287256)
- [[BRCA1 protein results in increased susceptibility to sodium arsenite] which affects mitotic cell cycle process] which results in increased G2/M transition of mitotic cell cycle, in Ovary, Cell Line, Tumor (PMID 37762697)
- [sodium arsenite affects mitotic cell cycle process] which results in increased G2/M transition of mitotic cell cycle, in Lymphocytes, Cell Line, Tumor (PMID 28586017)
- [sodium arsenite affects mitotic cell cycle process] which results in increased G2/M transition of mitotic cell cycle, in Hep G2 Cells (PMID 37894918)
- [sodium arsenite affects mitotic cell cycle] which results in increased G2/M transition of mitotic cell cycle, in Urothelium, Cell Line, Transformed (PMID 32890875)
- [sodium arsenite affects regulation of mitotic cell cycle] which results in decreased G2/M transition of mitotic cell cycle, in Bronchi, Epithelial Cells, Cell Line, Transformed (PMID 33261869)
- [[sodium arsenite results in increased abundance of Arsenic] which affects mitotic cell cycle process] which results in increased G2/M transition of mitotic cell cycle, in HaCaT Cells (PMID 36162444)
- [[sodium arsenite results in increased abundance of Arsenic] which affects mitotic cell cycle process] which results in increased G2/M transition of mitotic cell cycle, in Keratinocytes, Cell Line, Transformed (PMID 36162444)
- [Zinc Acetate results in increased abundance of Zinc] inhibits the reaction [[[sodium arsenite results in increased abundance of Arsenic] which affects mitotic cell cycle process] which results in increased G2/M transition of mitotic cell cycle], in HaCaT Cells (PMID 36162444)
- [Zinc Acetate results in increased abundance of Zinc] inhibits the reaction [[[sodium arsenite results in increased abundance of Arsenic] which affects mitotic cell cycle process] which results in increased G2/M transition of mitotic cell cycle], in Keratinocytes, Cell Line, Transformed (PMID 36162444)
- sodium arsenite results in increased gene expression, in Blood (PMID 19337508)
- 3-methyladenine inhibits the reaction [[sodium arsenite affects glucose import] which results in decreased uptake of Glucose], in Hep G2 Cells (PMID 38734222)
- 4,6-dimorpholino-N-(4-nitrophenyl)-1,3,5-triazin-2-amine promotes the reaction [sodium arsenite results in increased glucose import], in Ureter, Epithelial Cells, Cell Line, Transformed (PMID 38977090)
- dorsomorphin inhibits the reaction [[sodium arsenite affects glucose import] which results in decreased uptake of Glucose], in Hep G2 Cells (PMID 38734222)
- GSDMD protein affects the reaction [[[lipopolysaccharide, Escherichia coli O111 B4 co-treated with INS protein co-treated with sodium arsenite] affects glucose import] which results in decreased import of Glucose], in Liver, Cell Line (PMID 34920032)
- HIF1A protein affects the reaction [sodium arsenite results in increased glucose import], in Ureter, Epithelial Cells, Cell Line, Transformed (PMID 38977090)
- [lipopolysaccharide, Escherichia coli O111 B4 co-treated with INS protein co-treated with sodium arsenite] affects glucose import, in Liver, Cell Line (PMID 34920032)
- [[lipopolysaccharide, Escherichia coli O111 B4 co-treated with INS protein co-treated with sodium arsenite] affects glucose import] which results in decreased import of Glucose, in Liver, Cell Line (PMID 34920032)
- (R)-N-(furan-2-ylmethyl)-2-(2-methoxyphenyl)-2-(2-oxo-1,2-dihydroquinoline-6-sulfonamido)-N-(thiophen-2-ylmethyl)acetamide inhibits the reaction [[sodium arsenite affects glucose import] which results in decreased uptake of Glucose], in Hep G2 Cells (PMID 38734222)
- roxadustat promotes the reaction [sodium arsenite results in increased glucose import], in Ureter, Epithelial Cells, Cell Line, Transformed (PMID 38977090)
- Sirolimus inhibits the reaction [sodium arsenite results in increased glucose import], in Ureter, Epithelial Cells, Cell Line, Transformed (PMID 38977090)
- sodium arsenite affects glucose import, in Hep G2 Cells (PMID 38734222)
- [sodium arsenite affects glucose import] which results in decreased uptake of Glucose, in Hep G2 Cells (PMID 38734222)
- [sodium arsenite results in increased abundance of Arsenic] which results in increased glucose import, in Bronchi, Epithelial Cells, Cell Line, Transformed (PMID 32006662)
- [[sodium arsenite results in increased abundance of Arsenic] which results in increased glucose import] which results in increased import of 2-(N-(7-nitrobenz-2-oxa-1,3-diazol-4-yl)amino)-2-deoxyglucose, in Bronchi, Epithelial Cells, Cell Line, Transformed (PMID 32006662)
- sodium arsenite results in increased glucose import, in Ureter, Epithelial Cells, Cell Line, Transformed (PMID 38977090)
- AKT activator SC79 inhibits the reaction [[[INS protein co-treated with sodium arsenite] affects glucose metabolic process] which results in decreased metabolism of Glucose], in Fetus, Hepatocytes, Cell Line (PMID 33743404)
- [INS protein co-treated with sodium arsenite] affects glucose metabolic process, in Fetus, Hepatocytes, Cell Line (PMID 33743404)
- [[INS protein co-treated with sodium arsenite] affects glucose metabolic process] which results in decreased metabolism of Glucose, in Fetus, Hepatocytes, Cell Line (PMID 33743404)
